Pathway figure: Molecular pathways affected by CR and irradiation
Paper: Nutrient Restriction and Radiation Therapy for Cancer Treatment: When Less Is More. Colin E. Champ, et al. Oncologist. 2013 Jan;18(1):97-103. PMC3556263, Figure 1
Candidate Homo sapiens genes, from OCR of the figure and alias matching: IGF1, IGF1R, MTOR

Caption: Molecular pathways affected by CR and irradiation. CR icon indicates pathway affected by calorie restriction. Lightening symbol indicates pathways that affect radiation sensitivity. IGF-1R, AKT, IRS, mTOR, and PI3K pathways are decreased with CR, and decrease radiation sensitivity. LKB1 and AMPK are upregulated by CR, and AMPK activation increases radiosensitivity.Abbreviations: AMPK, AMP-activated protein kinase; CR, calorie restriction; IGF-1, insulin grown factor-1; IRS, insulin receptor substrate; LKB1, liver kinas B1; mTOR, mammalian target of rapamycin; PI3K, phosphatidylinositol 3-kinase.
